MNXR185441: phenylalanine N-hydroxylase

Reaction: N-hydroxy-L-phenylalanine + Flavin + H2O = Reduced flavin + O2 + L-phenylalanine
Not balanced or not checked.
Compounds:
- N-hydroxy-L-phenylalanine (MNXM2702; chebi:58726), C9H10NO3, charge -1, SMILES O=C([O-])[C@H](CC1=CC=CC=C1)NO
- Flavin (MNXM729101; seedM:cpd11630), C12H9N4O2*, charge 0, SMILES [*]N1C2=CC(C)=C(C)C=C2N=C2C(=O)NC(=O)N=C21
- H2O (WATER; mnx:WATER), H2O, charge 0, SMILES [H]O[H]
- Reduced flavin (MNXM728242; seedM:cpd21035), C12H11N4O2*, charge 0, SMILES [*]N1C2=CC(C)=C(C)C=C2NC2C(=O)NC(=O)N=C21
- O2 (MNXM735438; chebi:15379), O2, charge 0, SMILES O=O
- L-phenylalanine (MNXM741664; chebi:58095), C9H11NO2, charge 0, SMILES [NH3+][C@@H](CC1=CC=CC=C1)C(=O)[O-]

The same reaction in each source database:
- ModelSEED rxn43930 (phenylalanine N-hydroxylase): O2 + L-Phenylalanine + Reduced flavin = H2O + 2 H+ + Flavin + N-Hydroxy-L-phenylalanine
